triptonide
Homo sapiens, Comparative Toxicogenomics Database, MeSH C084079

Triptonide results in decreased expression of protein:
- CHUK, IKBKB, RBPJ (PMID 31866380)
- GLI1, SHH (PMID 30610878)
- BCL2 (PMID 28666825)

Triptonide results in increased cleavage of protein:
- CASP3, PARP1 (PMID 28666825)

Triptonide results in decreased expression of mRNA:
- GLI1 (PMID 30610878)
- LYN (PMID 28666825)

Triptonide results in decreased phosphorylation of protein:
- MAPK1, MAPK3 (PMID 28666825)

Triptonide results in increased expression of protein:
- PTCH1 (PMID 30610878)

Interactions in context:
- triptonide results in decreased expression of and results in decreased phosphorylation of AKT1 protein (PMID 28666825)
- triptonide results in decreased expression of and results in decreased phosphorylation of LYN protein (PMID 28666825)
- benzyloxycarbonylleucyl-leucyl-leucine aldehyde inhibits the reaction [triptonide results in increased degradation of NOTCH1 protein] (PMID 31866380)
- triptonide results in increased ubiquitination of and results in increased degradation of NOTCH1 protein (PMID 31866380)

Effects on cell and tissue processes:
- triptonide results in increased apoptotic process, in B-Lymphocytes, Cell Line, Tumor (PMID 28666825)
- triptonide results in decreased cell population proliferation, in Jurkat Cells (PMID 28666825)
- triptonide results in decreased cell population proliferation, in B-Lymphocytes, Cell Line, Tumor (PMID 28666825)
- triptonide results in decreased cell population proliferation, in A549 Cells (PMID 30610878)
- triptonide results in decreased cell population proliferation, in Lung, Cell Line, Tumor (PMID 30610878)
- triptonide results in increased negative regulation of cell migration, in Stomach, Cell Line, Tumor (PMID 31866380)
- triptonide results in increased negative regulation of cell population proliferation, in Stomach, Cell Line, Tumor (PMID 31866380)
- triptonide results in increased negative regulation of I-kappaB kinase/NF-kappaB signaling, in Stomach, Cell Line, Tumor (PMID 31866380)
- triptonide results in increased negative regulation of mitotic cell cycle, in Stomach, Cell Line, Tumor (PMID 31866380)
- triptonide results in increased positive regulation of cell size, in Jurkat Cells (PMID 28666825)
- triptonide results in increased positive regulation of cell size, in B-Lymphocytes, Cell Line, Tumor (PMID 28666825)
